pervanadate
organism not stated, Comparative Toxicogenomics Database, MeSH C076715

Pervanadate results in decreased activity of protein:
- PRL (PMID 7648427)
- PTPN1 (PMID 22384078)

Pervanadate results in increased expression of mRNA:
- CSN1S1 (PMID 7648427)
